SO4468 regulon
Shewanella sp MR-7, RegPrecise 3

Regulator family: TetR
Regulator locus tag: Shewmr7_3760
Regulog: SO4468 - Shewanellaceae
Regulator type: Transcription factor
Regulation mode: repressor
Size: 2 genes in 2 operons
Method: comparative genomics reconstruction; positions are relative to the first gene's start codon

Regulated operons:
Operon SO4468
  Site: CTAGACGACTGGTCTAATTT at -38 (score 5.6)
  SO4468 (Shewmr7_3760): Transcriptional regulator, TetR family
Operon SO4469
  Site: CTAGACGACTGGTCTACTAA at -51 (score 6)
  SO4469 (Shewmr7_3761): Alcohol dehydrogenase, iron-containing
